RHEA:78579: (3R)-hydroxydocosanoyl-CoA + NAD(+) = 3-oxodocosanoyl-CoA + NADH + H(+)

Participants:
- (3R)-hydroxydocosanoyl-CoA [(R)-3-hydroxydocosanoyl-CoA(4−)]: CHEBI:76375; formula C43H74N7O18P3S, charge -4; SMILES CCCCCCCCCCCCCCCCCCC[C@@H](O)CC(=O)SCCNC(=O)CCNC(=O)[C@H](O)C(C)(C)COP(=O)([O-])OP(=O)([O-])OC[C@H]1O[C@@H](n2cnc3c(N)ncnc32)[C@H](O)[C@@H]1OP(=O)([O-])[O-]
- NAD(+) [NAD(1−)]: CHEBI:57540; formula C21H26N7O14P2, charge -1; SMILES NC(=O)c1ccc[n+]([C@@H]2O[C@H](COP(=O)([O-])OP(=O)([O-])OC[C@H]3O[C@@H](n4cnc5c(N)ncnc54)[C@H](O)[C@@H]3O)[C@@H](O)[C@H]2O)c1
- 3-oxodocosanoyl-CoA [3-oxodocosanoyl-CoA(4−)]: CHEBI:71451; formula C43H72N7O18P3S, charge -4; SMILES CCCCCCCCCCCCCCCCCCCC(=O)CC(=O)SCCNC(=O)CCNC(=O)[C@H](O)C(C)(C)COP(=O)([O-])OP(=O)([O-])OC[C@H]1O[C@@H](n2cnc3c(N)ncnc32)[C@H](O)[C@@H]1OP(=O)([O-])[O-]
- NADH [NADH(2−)]: CHEBI:57945; formula C21H27N7O14P2, charge -2; SMILES NC(=O)C1=CN([C@@H]2O[C@H](COP(=O)([O-])OP(=O)([O-])OC[C@H]3O[C@@H](n4cnc5c(N)ncnc54)[C@H](O)[C@@H]3O)[C@@H](O)[C@H]2O)C=CC1
- H(+) [hydron]: CHEBI:15378; formula H, charge 1; SMILES [H+]
Reaction SMILES (left to right): CCCCCCCCCCCCCCCCCCC[C@@H](O)CC(=O)SCCNC(=O)CCNC(=O)[C@H](O)C(C)(C)COP(=O)([O-])OP(=O)([O-])OC[C@H]1O[C@@H](N2C=NC3=C2N=CN=C3N)[C@H](O)[C@@H]1OP(=O)([O-])[O-].NC(=O)C1=CC=C[N+]([C@@H]2O[C@H](COP(=O)([O-])OP(=O)([O-])OC[C@H]3O[C@@H](N4C=NC5=C4N=CN=C5N)[C@H](O)[C@@H]3O)[C@@H](O)[C@H]2O)=C1>>CCCCCCCCCCCCCCCCCCCC(=O)CC(=O)SCCNC(=O)CCNC(=O)[C@H](O)C(C)(C)COP(=O)([O-])OP(=O)([O-])OC[C@H]1O[C@@H](N2C=NC3=C2N=CN=C3N)[C@H](O)[C@@H]1OP(=O)([O-])[O-].NC(=O)C1=CN([C@@H]2O[C@H](COP(=O)([O-])OP(=O)([O-])OC[C@H]3O[C@@H](N4C=NC5=C4N=CN=C5N)[C@H](O)[C@@H]3O)[C@@H](O)[C@H]2O)C=CC1.[H+]
Status: approved, chemically balanced.
Gene Ontology function: GO:0106386 (3R)-3-hydroxyacyl-CoA dehydrogenase (NAD+) activity
Specific form of: a long-chain (3R)-hydroxyacyl-CoA + NAD(+) = a long-chain 3-oxo-fatty acyl-CoA + NADH + H(+) (RHEA:78935)

Enzymes curated in Swiss-Prot (3 proteins, 3 organisms):
- Homo sapiens (Human): HSD17B4, Peroxisomal multifunctional enzyme type 2 (P51659; physiological direction left-to-right; curator inference; PMID:15060085)
- Mus musculus (Mouse): Hsd17b4, Peroxisomal multifunctional enzyme type 2 (P51660; physiological direction left-to-right; by similarity)
- Rattus norvegicus (Rat): Hsd17b4, Peroxisomal multifunctional enzyme type 2 (P97852; physiological direction left-to-right; by similarity)
